Organism: Homo sapiens

Receptors in cell-cell communication lists:
- BMPR 1A/1B/2: listed by Kirouac 2010

Ligand: bone morphogenetic protein 8a (BMP8A)